Automatic matches of the figure's words to Homo sapiens gene names (unchecked): EGF, AR, BTC, NRG2, NRG3, NRG4, SHE, GRB2, CRK, CBL, MTOR, BAD, JUN, MYC

Caption: Enriched proteins in our data were marked in green over the pathway map. Green boxes represent proteins that were enriched by DAVID analysis between ZIKV (PE243 strain) and H. sapiens interactions.
Paper: In silico predictions of protein interactions between Zika virus and human host. João Luiz de Lemos Padilha Pitta, et al. PeerJ. 2021;9:e11770. PMC8395582, F5
Pathway figure: ErbB signaling pathway map
